4-Methylumbelliferyl acetate
KEGG compound C03837

[Properties]
* Formula: C12H10O4
* Exact mass: 218.0579
* Mol weight: 218.20

[Reactions]
* 4-Methylumbelliferyl acetate + H2O <=> 4-Methylumbelliferone + Acetate (R04141, EC 3.1.1.56)

[Cross-references]
* CAS: 2747-05-9
* PubChem: 6577
* ChEBI: 17763
* NIKKAJI: J45.307B
